15-deoxyoxalicines biosynthetic gene cluster (FunBGCs FBGC00032)

Organism: Aspergillus felis 0260
Core enzymes: HR-PKS, TC (Pyr4), PT (UbiA), PPPS

Genes, in cluster order
- olcA' (BDD69368.1): polyketide synthase OlcA'
- olcH' (BDD69369.1): UbiA-like prenyltransferase OlcH'
- olcM' (BDD69370.1): truncated cytochrome P450 monooxygenase OlcM'
- olcG' (BDD69371.1): cytochrome P450 monooxygenase OlcG'
- olcF' (BDD69372.1): short-chain dehydrogenase/reductase OlcF'
- olcC' (BDD69373.1): geranylgeranyl pyrophosphate synthase OlcC'
- olcD' (BDD69374.1): terpene cyclase OlcD'
- olcE' (BDD69375.1): FAD-dependent monooxygenase OlcE'
- olcB' (BDD69376.1): cytochrome P450 monooxygenase OlcB'
- olcK' (BDD69377.1): 2OG-Fe(II)-dependent dioxygenase OlcK'
- olcJ' (BDD69378.1): cytochrome P450 monooxygenase OlcJ'
- olcI' (BDD69379.1): CoA ligase OlcI'

References: doi:10.1039/D2QO00055E